Type: synthetic organic, approved drug

Targets:
- phosphatidylinositol-4,5-bisphosphate 3-kinase catalytic subunit alpha [PIK3CA] (inhibitor, inhibition; pIC50 6.1; human; PMID 20959606)
- phosphatidylinositol-4,5-bisphosphate 3-kinase catalytic subunit beta [PIK3CB] (inhibitor, inhibition; pIC50 6.2; human; PMID 20959606)
- phosphatidylinositol-4,5-bisphosphate 3-kinase catalytic subunit delta [PIK3CD] (inhibitor, inhibition; pIC50 8.6; human; in vitro activity against recombinant enzyme; PMID 20959606)
- phosphatidylinositol-4,5-bisphosphate 3-kinase catalytic subunit gamma [PIK3CG] (inhibitor, inhibition; pIC50 7.1; human; PMID 20959606)

Ligand: idelalisib